Armcx3 (MGI:MGI:1918953)
Organism: Mus musculus
Type: Gene Ontology causal activity model

Annotated activities:
- Armcx3 acts causally upstream of or within positive regulation of transcription by RNA polymerase II (input Chrna3) [genetic interaction: PMID 19304657]
- Armcx3 acts causally upstream of or within intracellular protein localization [direct assay: PMID 19304657]
- Armcx3 acts causally upstream of or within axonal transport of mitochondrion (occurs in hippocampal neuron) [direct assay: PMID 22569362]
- Armcx3 acts causally upstream of or within mitochondrion organization (occurs in hippocampal neuron) [direct assay: PMID 22569362]
- Armcx3 acts causally upstream of or within positive regulation of transcription by RNA polymerase II (input Chrnb4) [genetic interaction: PMID 19304657]
- Armcx3 has protein binding; input Sox10 [physical interaction: PMID 19304657]
Other statements:
- Armcx3 (located in cytosol (part of hippocampal neuron)) [direct assay: PMID 22569362]
- Armcx3 (located in mitochondrial outer membrane) [direct assay: PMID 19304657]
- Armcx3 (located in mitochondrion (part of hippocampal neuron)) [direct assay: PMID 22569362]
- Armcx3 (located in nucleus (part of hippocampal neuron)) [direct assay: PMID 22569362]